Pathway: gluconeogenesis
Organism: Pseudomonas syringae pv. tomato (strain ATCC BAA-871 / DC3000)

Class: Carbohydrate biosynthesis

Member: Fructose-1,6-bisphosphatase class 1, gene fbp (PSPTO_5168), UniProt Q87UX4, EC 3.1.3.11
  beta-D-fructose 1,6-bisphosphate + H2O = beta-D-fructose 6-phosphate + phosphate [RHEA:11064]
  Cofactors: Mg(2+)
  Location: Cytoplasm
  Evidence for the pathway: by sequence model
Member: Phosphoenolpyruvate carboxykinase (ATP), gene pckA (PSPTO_0239), UniProt Q88AZ4, EC 4.1.1.49
  oxaloacetate + ATP = phosphoenolpyruvate + ADP + CO2 [RHEA:18617]
  Cofactors: Mn(2+)
  Location: Cytoplasm
  Function: Involved in the gluconeogenesis. Catalyzes the conversion of oxaloacetate (OAA) to phosphoenolpyruvate (PEP) through direct phosphoryl transfer between the nucleoside triphosphate and OAA.
  Evidence for the pathway: by sequence model
Member: Glucose-6-phosphate isomerase, gene pgi (PSPTO_0959), UniProt Q888Q7, EC 5.3.1.9
  alpha-D-glucose 6-phosphate = beta-D-fructose 6-phosphate [RHEA:11816]
  Location: Cytoplasm
  Function: Catalyzes the reversible isomerization of glucose-6-phosphate to fructose-6-phosphate.
  Evidence for the pathway: by sequence model
Member: Triosephosphate isomerase, gene tpiA (PSPTO_4494), UniProt Q87WQ1, EC 5.3.1.1
  D-glyceraldehyde 3-phosphate = dihydroxyacetone phosphate [RHEA:18585]
  Location: Cytoplasm
  Function: Involved in the gluconeogenesis. Catalyzes stereospecifically the conversion of dihydroxyacetone phosphate (DHAP) to D-glyceraldehyde-3-phosphate (G3P).
  Evidence for the pathway: by sequence model
